RHEA:22668: lipid-A-disaccharide synthase

Enzyme classification: EC 2.4.1.182, lipid-A-disaccharide synthase
Equation: 2-N,3-O-bis[(3R)-3-hydroxytetradecanoyl]-alpha-D-glucosaminyl 1-phosphate + UDP-2-N,3-O-bis[(3R)-3-hydroxytetradecanoyl]-alpha-D-glucosamine = lipid A disaccharide (E. coli) + UDP + H(+)
Left side:
- 2-N,3-O-bis[(3R)-3-hydroxytetradecanoyl]-alpha-D-glucosaminyl 1-phosphate [lipid X(2−)]: CHEBI:57957; formula C34H64NO12P, charge -2; SMILES CCCCCCCCCCC[C@@H](O)CC(=O)N[C@H]1[C@@H](OP(=O)([O-])[O-])O[C@H](CO)[C@@H](O)[C@@H]1OC(=O)C[C@H](O)CCCCCCCCCCC
- UDP-2-N,3-O-bis[(3R)-3-hydroxytetradecanoyl]-alpha-D-glucosamine [UDP-2,3-bis[(3R)-3-hydroxytetradecanoyl]-α-D-glucosamine(2−)]: CHEBI:78847; formula C43H75N3O20P2, charge -2; SMILES CCCCCCCCCCC[C@@H](O)CC(=O)N[C@H]1[C@@H](OP(=O)([O-])OP(=O)([O-])OC[C@H]2O[C@@H](n3ccc(=O)[nH]c3=O)[C@H](O)[C@@H]2O)O[C@H](CO)[C@@H](O)[C@@H]1OC(=O)C[C@H](O)CCCCCCCCCCC
Right side:
- lipid A disaccharide (E. coli) [2,3,2',3'-tetrakis(3-hydroxytetradecanoyl)-α-D-glucosaminyl-1,6-β-D-glucosamine 1-phosphate(2−)]: CHEBI:58466; formula C68H127N2O20P, charge -2; SMILES CCCCCCCCCCC[C@@H](O)CC(=O)N[C@H]1[C@H](OC[C@H]2O[C@H](OP(=O)([O-])[O-])[C@H](NC(=O)C[C@H](O)CCCCCCCCCCC)[C@@H](OC(=O)C[C@H](O)CCCCCCCCCCC)[C@@H]2O)O[C@H](CO)[C@@H](O)[C@@H]1OC(=O)C[C@H](O)CCCCCCCCCCC
- UDP [UDP(3−)]: CHEBI:58223; formula C9H11N2O12P2, charge -3; SMILES O=c1ccn([C@@H]2O[C@H](COP(=O)([O-])OP(=O)([O-])[O-])[C@@H](O)[C@H]2O)c(=O)[nH]1
- H(+) [hydron]: CHEBI:15378; formula H, charge 1; SMILES [H+]
Reaction SMILES (left to right): CCCCCCCCCCC[C@@H](O)CC(=O)N[C@H]1[C@@H](OP(=O)([O-])[O-])O[C@H](CO)[C@@H](O)[C@@H]1OC(=O)C[C@H](O)CCCCCCCCCCC.CCCCCCCCCCC[C@@H](O)CC(=O)N[C@H]1[C@@H](OP(=O)([O-])OP(=O)([O-])OC[C@H]2O[C@@H](N3C=CC(=O)NC3=O)[C@H](O)[C@@H]2O)O[C@H](CO)[C@@H](O)[C@@H]1OC(=O)C[C@H](O)CCCCCCCCCCC>>CCCCCCCCCCC[C@@H](O)CC(=O)N[C@H]1[C@H](OC[C@H]2O[C@H](OP(=O)([O-])[O-])[C@H](NC(=O)C[C@H](O)CCCCCCCCCCC)[C@@H](OC(=O)C[C@H](O)CCCCCCCCCCC)[C@@H]2O)O[C@H](CO)[C@@H](O)[C@@H]1OC(=O)C[C@H](O)CCCCCCCCCCC.O=C1C=CN([C@@H]2O[C@H](COP(=O)([O-])OP(=O)([O-])[O-])[C@@H](O)[C@H]2O)C(=O)N1.[H+]
Status: approved, chemically balanced.
Gene Ontology function: GO:0008915 lipid-A-disaccharide synthase activity
Cross-references: EcoCyc LIPIDADISACCHARIDESYNTH-RXN; MetaCyc LIPIDADISACCHARIDESYNTH-RXN; KEGG R04606
Specific form of: a lipid X + a UDP-2-N,3-O-bis[(3R)-3-hydroxyacyl]-alpha-D-glucosamine = a lipid A disaccharide + UDP + H(+) (RHEA:67828)

Enzymes curated in Swiss-Prot (59 proteins, 59 organisms):
- Escherichia coli (strain K12): lpxB, Lipid-A-disaccharide synthase (P10441; experimental; PMID:6370995)
- Blochmanniella floridana: lpxB, Lipid-A-disaccharide synthase (Q7VRD3; by sequence model)
- Blochmanniella pennsylvanica (strain BPEN): lpxB, Lipid-A-disaccharide synthase (Q493B9; by sequence model)
- Citrobacter koseri (strain ATCC BAA-895 / CDC 4225-83 / SGSC4696): lpxB, Lipid-A-disaccharide synthase (A8ALA6; by sequence model)
- Enterobacter sp. (strain 638): lpxB, Lipid-A-disaccharide synthase (A4W6S7; by sequence model)
- Erwinia tasmaniensis (strain DSM 17950 / CFBP 7177 / CIP 109463 / NCPPB 4357 / Et1/99): lpxB, Lipid-A-disaccharide synthase (B2VHX9; by sequence model)
- Escherichia coli (strain 55989 / EAEC): lpxB, Lipid-A-disaccharide synthase (B7LGP4; by sequence model)
- Escherichia coli (strain ATCC 8739 / DSM 1576 / NBRC 3972 / NCIMB 8545 / WDCM 00012 / Crooks): lpxB, Lipid-A-disaccharide synthase (B1IQF9; by sequence model)
- Escherichia coli (strain K12 / DH10B): lpxB, Lipid-A-disaccharide synthase (B1XD51; by sequence model)
- Escherichia coli (strain K12 / MC4100 / BW2952): lpxB, Lipid-A-disaccharide synthase (C4ZRS4; by sequence model)
- Escherichia coli (strain SE11): lpxB, Lipid-A-disaccharide synthase (B6HZF6; by sequence model)
- Escherichia coli (strain SMS-3-5 / SECEC): lpxB, Lipid-A-disaccharide synthase (B1LGY4; by sequence model)
- Escherichia coli (strain UTI89 / UPEC): lpxB, Lipid-A-disaccharide synthase (Q1RG07; by sequence model)
- Escherichia coli O127:H6 (strain E2348/69 / EPEC): lpxB, Lipid-A-disaccharide synthase (B7UJ83; by sequence model)
- Escherichia coli O139:H28 (strain E24377A / ETEC): lpxB, Lipid-A-disaccharide synthase (A7ZHS2; by sequence model)
- Escherichia coli O157:H7: lpxB, Lipid-A-disaccharide synthase (Q8X8X7; by sequence model)
- Escherichia coli O157:H7 (strain EC4115 / EHEC): lpxB, Lipid-A-disaccharide synthase (B5Z0G1; by sequence model)
- Escherichia coli O17:K52:H18 (strain UMN026 / ExPEC): lpxB, Lipid-A-disaccharide synthase (B7N849; by sequence model)
- Escherichia coli O1:K1 / APEC: lpxB, Lipid-A-disaccharide synthase (A1A7M6; by sequence model)
- Escherichia coli O45:K1 (strain S88 / ExPEC): lpxB, Lipid-A-disaccharide synthase (B7MBG3; by sequence model)
- Escherichia coli O6:H1 (strain CFT073 / ATCC 700928 / UPEC): lpxB, Lipid-A-disaccharide synthase (Q8FL07; by sequence model)
- Escherichia coli O6:K15:H31 (strain 536 / UPEC): lpxB, Lipid-A-disaccharide synthase (Q0TLF1; by sequence model)
- Escherichia coli O7:K1 (strain IAI39 / ExPEC): lpxB, Lipid-A-disaccharide synthase (B7NIE4; by sequence model)
- Escherichia coli O8 (strain IAI1): lpxB, Lipid-A-disaccharide synthase (B7M1Y5; by sequence model)
- Escherichia coli O81 (strain ED1a): lpxB, Lipid-A-disaccharide synthase (B7MP42; by sequence model)
- Escherichia coli O9:H4 (strain HS): lpxB, Lipid-A-disaccharide synthase (A7ZWC8; by sequence model)
- Escherichia fergusonii (strain ATCC 35469 / DSM 13698 / CCUG 18766 / IAM 14443 / JCM 21226 / LMG 7866 / NBRC 102419 / NCTC 12128 / CDC 0568-73): lpxB, Lipid-A-disaccharide synthase (B7LW61; by sequence model)
- Klebsiella pneumoniae subsp. pneumoniae (strain ATCC 700721 / MGH 78578): lpxB, Lipid-A-disaccharide synthase (A6T4Y4; by sequence model)
- Klebsiella variicola (strain 342) (Klebsiella pneumoniae): lpxB, Lipid-A-disaccharide synthase (B5Y1I9; by sequence model)
- Pectobacterium atrosepticum (strain SCRI 1043 / ATCC BAA-672) (Erwinia carotovora subsp. atroseptica): lpxB, Lipid-A-disaccharide synthase (Q6D8D0; by sequence model)
- Pectobacterium carotovorum subsp. carotovorum (strain PC1): lpxB, Lipid-A-disaccharide synthase (C6DAJ6; by sequence model)
- Photorhabdus laumondii subsp. laumondii (strain DSM 15139 / CIP 105565 / TT01) (Photorhabdus luminescens subsp. laumondii): lpxB, Lipid-A-disaccharide synthase (Q7N8N4; by sequence model)
- Proteus mirabilis: lpxB, Lipid-A-disaccharide synthase (P72216)
- Salmonella agona (strain SL483): lpxB, Lipid-A-disaccharide synthase (B5F8U3; by sequence model)
- Salmonella arizonae (strain ATCC BAA-731 / CDC346-86 / RSK2980): lpxB, Lipid-A-disaccharide synthase (A9MPH9; by sequence model)
- Salmonella choleraesuis (strain SC-B67): lpxB, Lipid-A-disaccharide synthase (Q57T26; by sequence model)
- Salmonella dublin (strain CT_02021853): lpxB, Lipid-A-disaccharide synthase (B5FJ29; by sequence model)
- Salmonella enteritidis PT4 (strain P125109): lpxB, Lipid-A-disaccharide synthase (B5R421; by sequence model)
- Salmonella gallinarum (strain 287/91 / NCTC 13346): lpxB, Lipid-A-disaccharide synthase (B5RHG7; by sequence model)
- Salmonella heidelberg (strain SL476): lpxB, Lipid-A-disaccharide synthase (B4TK57; by sequence model)
- Salmonella newport (strain SL254): lpxB, Lipid-A-disaccharide synthase (B4SV11; by sequence model)
- Salmonella paratyphi A (strain AKU_12601): lpxB, Lipid-A-disaccharide synthase (B5BAN9; by sequence model)
- Salmonella paratyphi A (strain ATCC 9150 / SARB42): lpxB, Lipid-A-disaccharide synthase (Q5PD72; by sequence model)
- Salmonella paratyphi B (strain ATCC BAA-1250 / SPB7): lpxB, Lipid-A-disaccharide synthase (A9N0T2; by sequence model)
- Salmonella paratyphi C (strain RKS4594): lpxB, Lipid-A-disaccharide synthase (C0Q6K5; by sequence model)
- Salmonella schwarzengrund (strain CVM19633): lpxB, Lipid-A-disaccharide synthase (B4TYE2; by sequence model)
- Salmonella typhi: lpxB, Lipid-A-disaccharide synthase (Q8Z9A1; by sequence model)
- Salmonella typhimurium (strain LT2 / SGSC1412 / ATCC 700720): lpxB, Lipid-A-disaccharide synthase (Q8ZRN9; by sequence model)
- Serratia proteamaculans (strain 568): lpxB, Lipid-A-disaccharide synthase (A8GID3; by sequence model)
- Shigella boydii serotype 18 (strain CDC 3083-94 / BS512): lpxB, Lipid-A-disaccharide synthase (B2U325; by sequence model)
- Shigella boydii serotype 4 (strain Sb227): lpxB, Lipid-A-disaccharide synthase (Q325V8; by sequence model)
- Shigella dysenteriae serotype 1 (strain Sd197): lpxB, Lipid-A-disaccharide synthase (Q32JS7; by sequence model)
- Shigella flexneri: lpxB, Lipid-A-disaccharide synthase (Q83SL3; by sequence model)
- Shigella flexneri serotype 5b (strain 8401): lpxB, Lipid-A-disaccharide synthase (Q0T827; by sequence model)
- Shigella sonnei (strain Ss046): lpxB, Lipid-A-disaccharide synthase (Q3Z5H6; by sequence model)
- Sodalis glossinidius (strain morsitans): lpxB, Lipid-A-disaccharide synthase (Q2NRM0; by sequence model)
- Wigglesworthia glossinidia brevipalpis: lpxB, Lipid-A-disaccharide synthase (Q8D2H4; by sequence model)
- Yersinia pestis: lpxB, Lipid-A-disaccharide synthase (Q8ZH55; by sequence model)
- Yersinia pseudotuberculosis serotype I (strain IP32953): lpxB, Lipid-A-disaccharide synthase (Q667K2; by sequence model)

Literature: PMID:2824445, PMID:6370995
